Reaction: UDP-N-acetyl-D-galactosamine + 2 NAD+ + H2O <=> UDP-N-acetyl-D-galactosaminuronic acid + 2 NADH + 2 H+
KEGG reaction R06894

Equation:
UDP-N-acetyl-D-galactosamine + 2 NAD+ + H2O <=> UDP-N-acetyl-D-galactosaminuronic acid + 2 NADH + 2 H+

Compounds:
  H2O (C00001, H2O)
  NAD+ (C00003, C21H28N7O14P2)
  NADH (C00004, C21H29N7O14P2)
  H+ (C00080, H)
  UDP-N-acetyl-D-galactosamine (C00203, C17H27N3O17P2)
  UDP-N-acetyl-D-galactosaminuronic acid (C13952, C17H25N3O18P2)

Substrate-product pairs:
  NAD+ / NADH (RC00001)
  UDP-N-acetyl-D-galactosamine / UDP-N-acetyl-D-galactosaminuronic acid (RC00291)

Pathways:
  Biosynthesis of various nucleotide sugars (map00541)
  Metabolic pathways (map01100)
  Biosynthesis of nucleotide sugars (map01250)

Modules:
  UDP-GalNAcA biosynthesis, UDP-GlcNAc => UDP-GalNAcA (M01036)

Enzymes:
  (EC 1.1.1.-)

Orthologs:
  UDP-N-acetyl-D-glucosamine/UDP-N-acetyl-D-galactosamine dehydrogenase (wbpO, K02474)

Comment:
  UDP-N-acetyl-D-galactosamine dehydrogenase,WbpO
